# Eiken dysplasia
KEGG disease H00495
Category: Congenital malformation

Eiken dysplasia is an extremely rare form of multiple epiphyseal dysplasia. It is caused by a homozygous nonsense mutation in the PTHR1 gene.

Genes
- PTHR1 (parathyroid hormone 1 receptor)

Pathways
- Parathyroid hormone synthesis, secretion and action (hsa04928)
- Endocrine and other factor-regulated calcium reabsorption (hsa04961)
- Neuroactive ligand-receptor interaction (hsa04080)

Classification
- Human diseases in ICD-11 classification > 20 Developmental anomalies > Multiple developmental anomalies or syndromes > LD24  Syndromes with skeletal anomalies as a major feature

Cross-references
- ICD-11: LD24.6
- MeSH: C564010
- OMIM: 600002

References
- Duchatelet S et al. Recessive mutations in PTHR1 cause contrasting skeletal dysplasias in Eiken and Blomstrand syndromes. Hum Mol Genet 14:1-5 (2005) doi:10.1093/hmg/ddi001
